Organism: Vibrio vulnificus (strain YJ016)

Sub-pathway: L-methionine from L-homocysteine (MetE route)
Step 1 of 1: 5-methyltetrahydropteroyltriglutamate--homocysteine methyltransferase, gene metE (VV2135), UniProt Q7MJM6, EC 2.1.1.14
  5-methyltetrahydropteroyltri-L-glutamate + L-homocysteine = tetrahydropteroyltri-L-glutamate + L-methionine [RHEA:21196]
  Cofactors: Zn(2+)
  Evidence for the pathway: by sequence model

Sub-pathway: L-methionine from L-homocysteine (MetH route)
Step 1 of 1: Methionine synthase, gene metH (VV2960), UniProt Q7MHB1, EC 2.1.1.13
  (6S)-5-methyl-5,6,7,8-tetrahydrofolate + L-homocysteine = (6S)-5,6,7,8-tetrahydrofolate + L-methionine [RHEA:11172]
  Cofactors: methylcob(III)alamin, Zn(2+)
  Function: Catalyzes the transfer of a methyl group from methyl-cobalamin to homocysteine, yielding enzyme-bound cob(I)alamin and methionine. Subsequently, remethylates the cofactor using methyltetrahydrofolate (By similarity).

Sub-pathway: O-succinyl-L-homoserine from L-homoserine
Step 1 of 1: Homoserine O-succinyltransferase, gene metAS (VV1492), UniProt Q7MLD5, EC 2.3.1.46
  L-homoserine + succinyl-CoA = O-succinyl-L-homoserine + CoA [RHEA:22008]
  Location: Cytoplasm
  Function: Transfers a succinyl group from succinyl-CoA to L-homoserine, forming succinyl-L-homoserine.
  Evidence for the pathway: by sequence model

Pathway: L-methionine biosynthesis via de novo pathway (amino-acid biosynthesis) in Vibrio vulnificus (strain YJ016).
